Ortholog: diaphanous 2
KEGG ortholog K05741
Symbol: DIAPH2

Pathways
* Regulation of actin cytoskeleton (map04810)
* Cytoskeleton in muscle cells (map04820)

Diseases
* Premature ovarian failure (H00627)

Functional classification
* KEGG Orthology (KO) > Brite Hierarchies > Protein families: signaling and cellular processes > Cytoskeleton proteins
* Cytoskeleton proteins > Eukaryotic cytoskeleton proteins > Actin filaments / Microfilaments > Actin-binding proteins > Formins

Genes in model organisms
* Homo sapiens (human): DIAPH2
* Mus musculus (house mouse): Diaph2
* Caenorhabditis elegans (nematode): cyk-1
* Rattus norvegicus (rat): Diaph2
* Danio rerio (zebrafish): diaph2

References
* Gasman S et al. RhoD regulates endosome dynamics through Diaphanous-related Formin and Src tyrosine kinase. Nat Cell Biol 5:195-204 (2003) doi:10.1038/ncb935
